Organism: Paenarthrobacter ureafaciens

Member: 6-aminohexanoate-cyclic-dimer hydrolase, gene nylA, UniProt P13398, EC 3.5.2.12
  1,8-diazacyclotetradecane-2,9-dione + H2O = N-(6-aminohexanoyl)-6-aminohexanoate [RHEA:16225] PMID:923591
  Regulation: Strongly inhibited by 1 uM diisopropylphosphofluoridate and 10 uM p-chloromercuribenzoate but scarcely inhibited by 100 mM EDTA in vitro.
  Evidence for the pathway: experimental (PMID:923591)
Member: 6-aminohexanoate-dimer hydrolase, gene nylB, UniProt P07061, EC 3.5.1.46
  [N-(6-aminohexanoyl)](n) + H2O = [N-(6-aminohexanoyl)](n-1) + 6-aminohexanoate [RHEA:18225] PMID:6389532
  N-(6-aminohexanoyl)-6-aminohexanoate + H2O = 2 6-aminohexanoate [RHEA:21364] PMID:6389532
  Evidence for the pathway: curator inference (PMID:6646204)
Member: 6-aminohexanoate-dimer hydrolase, gene nylB', UniProt P07062, EC 3.5.1.46
  [N-(6-aminohexanoyl)](n) + H2O = [N-(6-aminohexanoyl)](n-1) + 6-aminohexanoate [RHEA:18225] PMID:6389532
  N-(6-aminohexanoyl)-6-aminohexanoate + H2O = 2 6-aminohexanoate [RHEA:21364] PMID:6389532
  Function: Involved in nylon oligomer degradation.
  Evidence for the pathway: curator inference (PMID:6646204)
Member: 6-aminohexanoate-oligomer endohydrolase, gene nylC, UniProt Q79F77, EC 3.5.1.117
  [N-(6-aminohexanoyl)]n + H2O = [N-(6-aminohexanoyl)]n-x + [N-(6-aminohexanoyl)]x. PMID:17827307, PMID:8285701
  Evidence for the pathway: experimental (PMID:17827307, PMID:8285701)

Pathway: nylon-6 oligomer degradation (xenobiotic degradation) in Paenarthrobacter ureafaciens.
